MNXR103313: Binding of psyllium with taurocholate in the intestinal lumen, reducing serum cholsterol levels.

Reaction: taurocholate + Psyllium = Psyllium-taurocholic acid complex
Not balanced or not checked.
Compounds:
- taurocholate (MNXM1104296; chebi:36257), C26H44NO7S, charge -1, SMILES C[C@H](CCC(=O)NCCS(=O)(=O)[O-])[C@H]1CC[C@H]2[C@@H]3[C@H](O)C[C@@H]4C[C@H](O)CC[C@]4(C)[C@H]3C[C@H](O)[C@]12C
- Psyllium (MNXM163567; biggM:psyl)
- Psyllium-taurocholic acid complex (MNXM165092; biggM:psyltchol)

The same reaction in each source database:
- BiGG PSYTCHe (Binding of psyllium with taurocholate in the intestinal lumen, reducing serum cholsterol levels.): Psyllium-taurocholic acid complex = Taurocholic acid C26H45NO7S + Psyllium
